octacosanoyl-CoA (cpd40388) in ModelSEED biochemistry

formula C49H86N7O17P3S, charge -4; SMILES CCCCCCCCCCCCCCCCCCCCCCCCCCCC(=O)SCCNC(=O)CCNC(=O)[C@H](O)C(C)(C)COP(=O)([O-])OP(=O)([O-])OC[C@H]1O[C@@H](n2cnc3c(N)ncnc32)[C@H](O)[C@@H]1OP(=O)([O-])[O-]; InChIKey HZPQKTICJQVCSW-YLJNVRNNSA-J

Synonyms: 3'-phosphonatoadenosine 5'-(3-{(3R)-3-hydroxy-2,2-dimethyl-4-[(3-{[2-(octacosanoylsulfanyl)ethyl]amino}-3-oxopropyl)amino]-4-oxobutyl} diphosphate); C28:0-CoA(4-); montanoyl-coenzyme A(4-); octacosanoyl-CoA(4-); octacosanoyl-coenzyme A(4-)

MetaCyc CPD-22003; ChEBI 74141

Formed in:
- NADPH + H+ + (2E)-octacosenoyl-CoA => NADP + octacosanoyl-CoA (rxn50950)
Consumed in:
- Sphinganine + octacosanoyl-CoA <=> CoA + H+ + N-(octacosanoyl)-sphinganine (rxn50534)
- H+ + Malonyl-CoA + octacosanoyl-CoA <=> CoA + CO2 + 3-oxo-triacontanoyl-CoA (rxn50548)